EC 6.3.4.18: 5-(carboxyamino)imidazole ribonucleotide synthase

Other names: N(5)-CAIR synthetase; N(5)-carboxyaminoimidazole ribonucleotide synthetase
Class: Ligases (EC 6.-.-.-) > Forming carbon-nitrogen bonds (EC 6.3.-.-) > Other carbon--nitrogen ligases (EC 6.3.4.-)
Reaction catalysed:
- 5-amino-1-(5-phospho-beta-D-ribosyl)imidazole + hydrogencarbonate + ATP = 5-carboxyamino-1-(5-phospho-D-ribosyl)imidazole + ADP + phosphate + 2 H(+)
Rhea reactions: 5-amino-1-(5-phospho-beta-D-ribosyl)imidazole + hydrogencarbonate + ATP = 5-carboxyamino-1-(5-phospho-D-ribosyl)imidazole + ADP + phosphate + 2 H(+) (RHEA:19317)
Comments:
- In Escherichia coli, this enzyme, along with EC 5.4.99.18, is required to carry out the single reaction catalyzed by EC 4.1.1.21 in vertebrates.
- Carboxyphosphate is the putative acyl phosphate intermediate.
- Involved in the late stages of purine biosynthesis.
Pathways recorded on its proteins:
- Purine metabolism; IMP biosynthesis via de novo pathway; 5-amino-1-(5-phospho-D-ribosyl)imidazole-4-carboxylate from 5-amino-1-(5-phospho-D-ribosyl)imidazole (N5-CAIR route) (29)

Swiss-Prot proteins (29 in 29 organisms):
- Aliivibrio fischeri (strain ATCC 700601 / ES114) (Vibrio fischeri): purK (Q5E1R3)
- Aquifex aeolicus (strain VF5): purK (O66608)
- Bacillus subtilis (strain 168): purK (P12045)
- Brucella melitensis biotype 1 (strain ATCC 23456 / CCUG 17765 / NCTC 10094 / 16M): purK (P52559)
- Corynebacterium ammoniagenes (Brevibacterium ammoniagenes): purK (Q44678)
- Escherichia coli (strain K12): purK (P09029)
- Haemophilus influenzae (strain ATCC 51907 / DSM 11121 / KW20 / Rd): purK (P43850)
- Mycobacterium bovis (strain ATCC BAA-935 / AF2122/97): purK (P65899)
- Mycobacterium leprae (strain TN): purK (P46701)
- Mycobacterium tuberculosis (strain ATCC 25618 / H37Rv): purK (P9WHL9)
- Mycobacterium tuberculosis (strain CDC 1551 / Oshkosh): purK (P9WHL8)
- Pseudomonas aeruginosa (strain ATCC 15692 / DSM 22644 / CIP 104116 / JCM 14847 / LMG 12228 / 1C / PRS 101 / PAO1): purK (P72158)
- Saccharolobus solfataricus (strain ATCC 35092 / DSM 1617 / JCM 11322 / P2) (Sulfolobus solfataricus): purK (O06457)
- Staphylococcus aureus (strain COL): purK (Q5HH19)
- Staphylococcus aureus (strain MRSA252): purK (Q6GI19)
- Staphylococcus aureus (strain MSSA476): purK (Q6GAE8)
- Staphylococcus aureus (strain MW2): purK (Q8NX94)
- Staphylococcus aureus (strain Mu50 / ATCC 700699): purK (Q99V32)
- Staphylococcus aureus (strain N315): purK (Q7A695)
- Staphylococcus epidermidis (strain ATCC 12228 / FDA PCI 1200): purK (Q8CPP2)
- Staphylococcus epidermidis (strain ATCC 35984 / DSM 28319 / BCRC 17069 / CCUG 31568 / BM 3577 / RP62A): purK (Q5HQA5)
- Staphylococcus haemolyticus (strain JCSC1435): purK (Q4L574)
- Staphylococcus saprophyticus subsp. saprophyticus (strain ATCC 15305 / DSM 20229 / NCIMB 8711 / NCTC 7292 / S-41): purK (Q49WI9)
- Synechococcus elongatus (strain ATCC 33912 / PCC 7942 / FACHB-805) (Anacystis nidulans R2): purK (Q54975)
- Synechocystis sp. (strain ATCC 27184 / PCC 6803 / Kazusa): purK (P74724)
- Vibrio cholerae serotype O1 (strain ATCC 39315 / El Tor Inaba N16961): purK (Q9KVT8)
- Vibrio parahaemolyticus serotype O3:K6 (strain RIMD 2210633): purK (Q87KE0)
- Vibrio vulnificus (strain CMCP6): purK (Q8DDD8)
- Vibrio vulnificus (strain YJ016): purK (Q7MGL1)
